NCLN (nicalin)
Signalling relations curated in SPIKE. Organism: Homo sapiens.

- Interacts with: NOMO1 (IP) [PMID 16713569]; ARF6 (Y2H) [PMID 17145710]; SAP18 (Y2H) [PMID 17145710]; TNFRSF14 (Y2H) [PMID 17145710]